PDHX, pyruvate dehydrogenase complex, component X (Homo sapiens)

Lipid-related gene in the LIPID MAPS Proteome Database (LMP000701). Gene ID 8050. UniProt O00330.

Synonyms: DLDBP; E3BP; OPDX; PDX1; proX
Map Location: 11p13
Summary: The pyruvate dehydrogenase (PDH) complex is located in the mitochondrial matrix and catalyzes the conversion of pyruvate to acetyl coenzyme A. The PDH complex thereby links glycolysis to Krebs cycle. The PDH complex contains three catalytic subunits, E1, E2, and E3, two regulatory subunits, E1 kinase and E1 phosphatase, and a non-catalytic subunit, E3 binding protein (E3BP). This gene encodes the E3 binding protein subunit; also known as component X of the pyruvate dehydrogenase complex. This protein tethers E3 dimers to the E2 core of the PDH complex. Defects in this gene are a cause of pyruvate dehydrogenase deficiency which results in neurological dysfunction and lactic acidosis in infancy and early childhood. This protein is also a minor antigen for antimitochondrial antibodies. These autoantibodies are present in nearly 95% of patients with the autoimmune liver disease primary biliary cirrhosis (PBC). In PBC, activated T lymphocytes attack and destroy epithelial cells in the bile duct where this protein is abnormally distributed and overexpressed. PBC eventually leads to cirrhosis and liver failure. Alternative splicing results in multiple transcript variants encoding distinct isoforms.[provided by RefSeq, Oct 2009]
Disease: Pyruvate dehydrogenase E3-binding protein deficiency (PDHXD) [MIM
Function: Required for anchoring dihydrolipoamide dehydrogenase (E3) to the dihydrolipoamide transacetylase (E2) core of the pyruvate dehydrogenase complexes of eukaryotes. This specific binding is essential for a functional PDH complex.
Similarity: Belongs to the 2-oxoacid dehydrogenase family.
Similarity: Contains 1 lipoyl-binding domain.
Subcellular Location: Mitochondrion matrix.
Subunit: Part of the inner core of the multimeric pyruvate dehydrogenase complex that is composed of about 48 DLAT and 12 PDHX molecules. This core binds multiple copies of pyruvate dehydrogenase (E1), dihydrolipoamide acetyltransferase (DLAT, E2) and lipoamide dehydrogenase (DLD, E3). {ECO
KEGG pathways: Metabolic pathways
Reactome pathways: Pyruvate metabolism; Regulation of pyruvate dehydrogenase (PDH) complex
GO function: transferase activity, transferring acyl groups (IEA)
GO process: cellular metabolic process (TAS); pyruvate metabolic process (TAS); regulation of acetyl-CoA biosynthetic process from pyruvate (TAS); small molecule metabolic process (TAS)
GO component: mitochondrial matrix (TAS)
Domains: 2-oxo acid dehydrogenase, lipoyl-binding site; 2-oxoacid dehydrogenase acyltransferase, catalytic domain; Biotin/lipoyl attachment; Chloramphenicol acetyltransferase-like domain; E3-binding domain; Single hybrid motif